Pathway: thiamine diphosphate biosynthesis
Organism: Paracoccus denitrificans (strain Pd 1222)

Class: Cofactor biosynthesis

Member: Phosphomethylpyrimidine synthase, gene thiC (Pden_2944), UniProt A1B684, EC 4.1.99.17
  5-amino-1-(5-phospho-beta-D-ribosyl)imidazole + S-adenosyl-L-methionine = 4-amino-2-methyl-5-(phosphooxymethyl)pyrimidine + CO + 5'-deoxyadenosine + formate + L-methionine + 3 H(+) [RHEA:24840]
  Cofactors: [4Fe-4S] cluster
  Evidence for the pathway: by sequence model
Member: Thiazole synthase, gene thiG (Pden_0039), UniProt A1AY12, EC 2.8.1.10
  [ThiS sulfur-carrier protein]-C-terminal-Gly-aminoethanethioate + 2-iminoacetate + 1-deoxy-D-xylulose 5-phosphate = [ThiS sulfur-carrier protein]-C-terminal Gly-Gly + 2-[(2R,5Z)-2-carboxy-4-methylthiazol-5(2H)-ylidene]ethyl phosphate + 2 H2O + H(+) [RHEA:26297]
  Location: Cytoplasm
  Function: Catalyzes the rearrangement of 1-deoxy-D-xylulose 5-phosphate (DXP) to produce the thiazole phosphate moiety of thiamine. Sulfur is provided by the thiocarboxylate moiety of the carrier protein ThiS. In vitro, sulfur can be provided by H(2)S.
  Evidence for the pathway: by sequence model
